AFAP1L2 (Homo sapiens): relations recorded in Comparative Toxicogenomics Database
Gene-to-gene relations here were derived automatically, often by joining two papers through a shared chemical. They need not mean that one gene acts on the other.

AFAP1L2 has its expression controlled by NOG [PMID 27188386]; TGFB1 [PMID 30165855].
AFAP1L2 is affected by 17beta-estradiol [PMID 30165855, 31614463]; 4-nonylphenol [PMID 23626723]; 4-tert-octylphenol [PMID 23626723]; 5-aza-2'-deoxycytidine [PMID 23300844]; Aflatoxin B2 alpha [PMID 30157460]; FR900359 [PMID 37730182]; Lactic Acid [PMID 30851411]; N(alpha)-methyl-L-tryptophan [PMID 31054353]; aldehyde [PMID 25014914]; all-trans-retinoic acid [PMID 23830798]; aristolochic acid A [PMID 33212167]; arsenite(3-) [PMID 23974009]; benzo[a]pyrene [PMID 27901495, 32234424]; benzo[e]pyrene [PMID 30157460]; bis(2-ethylhexyl) phthalate [PMID 31163220]; bisphenol A [PMID 31601247]; boron nitride [PMID 30644070]; butanal [PMID 26079696]; cadmium dichloride [PMID 21457566, 24982889]; cisplatin [PMID 23300844]; cytarabine [PMID 21198554]; dorsomorphin [PMID 27188386]; doxorubicin [PMID 29803840]; mercury dibromide [PMID 26272509, 27188386]; methapyrilene [PMID 30157460].
AFAP1L2 is affected by methylmercury chloride [PMID 23179753]; nickel sulfate [PMID 22714537]; pentanal [PMID 26079696]; perfluorooctanoic acid [PMID 36326898]; progesterone [PMID 20864642, 21795739]; propanal [PMID 26079696]; sodium arsenite [PMID 22714537, 29301061, 29319823, 29361514]; trichostatin A [PMID 24935251]; triclosan [PMID 30510588]; valproic acid [PMID 21427059, 23179753, 24935251, 26272509, 27188386].